Relations of Homo sapiens PPHLN1 in Comparative Toxicogenomics Database, through Pathway Commons
This database curates links between chemicals and genes. Its gene-to-gene pairs are inferred by rule, often only because both genes are linked to the same chemical, so the cited papers may not show a direct effect.

PPHLN1 has its state changed by AQP7 [PMID 11972053, 32406909]; AQP9 [PMID 11972053, 19341753, 32406909]; AS3MT [PMID 28537708, 32406909]; CTSL [PMID 23968587, 32406909]; GSTO1 [PMID 16930657, 32406909]; PNP [PMID 12928150, 19248796, 32406909]; SLCO1B1 [PMID 16479312, 32406909].
PPHLN1 is affected by (+)-catechin [PMID 24763279]; 17beta-hydroxy-17-methylestra-4,9,11-trien-3-one [PMID 17010196]; 2,3,7,8-tetrachlorodibenzodioxine [PMID 23152189, 33387578]; 2-methylcholine [PMID 21179406]; 4,4'-sulfonyldiphenol [PMID 31601247]; Arsenic [PMID 25304211]; CGP 52608 [PMID 28238834]; FR900359 [PMID 37730182]; N(alpha)-methyl-L-tryptophan [PMID 31054353]; Resveratrol [PMID 23557933]; Zinc deficiency [PMID 18593933]; acrolein [PMID 32699268]; aflatoxin B1 [PMID 27153756, 30157460]; alpha-pinene [PMID 32699268]; aristolochic acid A [PMID 33212167]; arsenite(3-) [PMID 32406909]; benzo[a]pyrene [PMID 27901495, 30157460]; benzo[a]pyrene diol epoxide I [PMID 19150397]; benzo[e]pyrene [PMID 30157460]; bisphenol A [PMID 31601247, 33376534]; caffeine [PMID 35688186]; coumarin [PMID 35688186]; dicrotophos [PMID 28302478]; diethylstilbestrol [PMID 36621641]; disodium selenite [PMID 18175754].
PPHLN1 is affected by diuron [PMID 35967413]; hydroquinone O-beta-D-glucopyranoside [PMID 17103032]; ivermectin [PMID 32959892]; methapyrilene [PMID 30157460]; nickel atom [PMID 25583101]; ozone [PMID 32699268]; quercetin [PMID 35688186]; ribonucleotide; silicon dioxide [PMID 25895662]; valproic acid [PMID 17292431, 23179753, 25979313]; volatile organic compound [PMID 32699268].
PPHLN1 is in a complex with G3BP1; RORA.